Reaction: 2-Acyl-sn-glycero-3-phosphoethanolamine hexadec-9-enoyl (MNXM146495) + H2O (WATER) = sn-glycero-3-phosphoethanolamine (MNXM734941) + hexadecenoate (MNXM900)
Not balanced or not checked.

The same reaction in each source database:
- ModelSEED: H2O + 2-Acyl-sn-glycero-3-phosphoethanolamine hexadec-9-enoyl = H+ + Glycerophosphoethanolamine + hexadecenoate

Names: Lysophospholipase L2 (2-acylglycerophosphoethanolamine, n-C16:1); LPLIPAL2E161; lysophospholipase
EC numbers: 3.1.1.5 (lysophospholipase)
Source identifiers: ModelSEED rxn08842
MetaNetX MNXR135883
